A compound

[Properties]
- Formula: C12H18N2O4
- Exact mass: 254.1267
- Mol weight: 254.28

This compound is Midodrine.
KEGG compound C07890

[Comment]
- Same as: D08220

[Cross-references]
- CAS: 42794-76-3
- PubChem: 10092
- ChEBI: 6933
- NIKKAJI: J16.460G
